Glycosides (cpd36245) in ModelSEED biochemistry

Synonyms: a glycoside

MetaCyc Glycosides

Formed in:
- H2O + Beta-D-Fructofuranosides <=> beta-D-Fructose + Glycosides (rxn41334)
- Glycosides [inside] <=> Glycosides [outside] (rxn58485)